A compound

Properties:
- Formula: C16H14O4
- Exact mass: 270.0892
- Mol weight: 270.28

Reactions:
- Pinocembrin <=> this compound (R08029)

Pathways:
- Flavonoid biosynthesis (map00941)

Classification:
- Lipids > PK  Polyketides > PK12 Flavonoids > PK1214 Flavanones
- Phytochemical compounds > Flavonoids > Flavonoids > Flavanones

Name of this compound: Pinostrobin
KEGG compound C16419

Cross-references:
- CAS: 480-37-5
- PubChem: 47205717
- ChEBI: 80491
- LIPIDMAPS: LMPK12140216
- KNApSAcK: C00008144
- NIKKAJI: J196.197G
